RHEA:21096: 3-dehydroquinate dehydratase (part 1 of 3)

Enzyme classification: EC 4.2.1.10, 3-dehydroquinate dehydratase
Equation: 3-dehydroquinate = 3-dehydroshikimate + H2O
Participants:
- 3-dehydroquinate: CHEBI:32364; formula C7H9O6, charge -1; SMILES O=C1C[C@@](O)(C(=O)[O-])C[C@@H](O)[C@@H]1O
- 3-dehydroshikimate: CHEBI:16630; formula C7H7O5, charge -1; SMILES O=C([O-])C1=CC(=O)[C@@H](O)[C@H](O)C1
- H2O [water]: CHEBI:15377; formula H2O, charge 0; SMILES O
Reaction SMILES (left to right): O=C1C[C@@](O)(C(=O)[O-])C[C@@H](O)[C@@H]1O>>O=C([O-])C1=CC(=O)[C@@H](O)[C@H](O)C1.[H]O[H]
Status: approved, chemically balanced.
Gene Ontology function: GO:0003855 3-dehydroquinate dehydratase activity
Cross-references: M-CSA M0054; M-CSA M0055; EcoCyc 3-DEHYDROQUINATE-DEHYDRATASE-RXN; MetaCyc 3-DEHYDROQUINATE-DEHYDRATASE-RXN; KEGG R03084

Enzymes curated in Swiss-Prot (617 proteins, 573 organisms):
- Arabidopsis thaliana (Mouse-ear cress): EMB3004, Bifunctional 3-dehydroquinate dehydratase/shikimate dehydrogenase, chloroplastic (Q9SQT8; physiological direction left-to-right; experimental; PMID:16784230)
- Clostridioides difficile (strain 630) (Peptoclostridium difficile): aroD, 3-dehydroquinate dehydratase (Q186A6; experimental; PMID:21087925)
- Enterococcus faecalis (strain ATCC 700802 / V583): aroD, 3-dehydroquinate dehydratase (P36923; experimental; PMID:25072253)
- Escherichia coli (strain K12): aroD, 3-dehydroquinate dehydratase (P05194; experimental; PMID:2950851, PMID:7592767)
- Neurospora crassa (strain ATCC 24698 / 74-OR23-1A / CBS 708.71 / DSM 1257 / FGSC 987): qa-2, Catabolic 3-dehydroquinase (P05195; physiological direction left-to-right; experimental; PMID:126226, PMID:8257437); aro-1, Pentafunctional AROM polypeptide (Q8X071; by sequence model)
- Salmonella typhi: aroD, 3-dehydroquinate dehydratase (P24670; experimental; PMID:24957267)
- Salmonella typhimurium (strain LT2 / SGSC1412 / ATCC 700720): aroD, 3-dehydroquinate dehydratase (P58687; experimental; PMID:21087925, PMID:21291284, PMID:23341204, PMID:24957267)
- Acaryochloris marina (strain MBIC 11017): aroQ, 3-dehydroquinate dehydratase (B0CEJ4; by sequence model)
- Acidovorax ebreus (strain TPSY) (Diaphorobacter sp. (strain TPSY)): aroQ, 3-dehydroquinate dehydratase (B9MAV8; by sequence model)
- Acidovorax sp. (strain JS42): aroQ, 3-dehydroquinate dehydratase (A1W6C8; by sequence model)
- Acinetobacter baumannii (strain AB0057): aroQ, 3-dehydroquinate dehydratase (B7I9Y9; by sequence model)
- Acinetobacter baumannii (strain AB307-0294): aroQ, 3-dehydroquinate dehydratase (B7H1C7; by sequence model)
- Acinetobacter baumannii (strain ACICU): aroQ, 3-dehydroquinate dehydratase (B2I3H4; by sequence model)
- Acinetobacter baumannii (strain ATCC 17978 / DSM 105126 / CIP 53.77 / LMG 1025 / NCDC KC755 / 5377): aroQ, 3-dehydroquinate dehydratase (A3M692; by sequence model)
- Acinetobacter baumannii (strain AYE): aroQ, 3-dehydroquinate dehydratase (B0V732; by sequence model)
- Acinetobacter baumannii (strain SDF): aroQ, 3-dehydroquinate dehydratase (B0VR94; by sequence model)
- Acinetobacter baylyi (strain ATCC 33305 / BD413 / ADP1): quiB, Catabolic 3-dehydroquinate dehydratase (Q59087; by similarity); aroQ, 3-dehydroquinate dehydratase (Q6FBI3; by sequence model)
- Actinobacillus pleuropneumoniae (Haemophilus pleuropneumoniae): aroQ, 3-dehydroquinate dehydratase (P43877)
- Actinobacillus pleuropneumoniae serotype 3 (strain JL03): aroQ, 3-dehydroquinate dehydratase (B0BTE1; by sequence model)
- Actinobacillus pleuropneumoniae serotype 5b (strain L20): aroQ, 3-dehydroquinate dehydratase (A3N3F8; by sequence model)
- Actinobacillus pleuropneumoniae serotype 7 (strain AP76): aroQ, 3-dehydroquinate dehydratase (B3GZB8; by sequence model)
- Aeromonas hydrophila subsp. hydrophila (strain ATCC 7966 / DSM 30187 / BCRC 13018 / CCUG 14551 / JCM 1027 / KCTC 2358 / NCIMB 9240 / NCTC 8049): aroQ, 3-dehydroquinate dehydratase (A0KNI3; by sequence model)
- Aeromonas salmonicida (strain A449): aroQ, 3-dehydroquinate dehydratase (A4SJM5; by sequence model)
- Aeropyrum pernix (strain ATCC 700893 / DSM 11879 / JCM 9820 / NBRC 100138 / K1): aroD, 3-dehydroquinate dehydratase (Q9YEK1; by sequence model)
- Afipia carboxidovorans (strain ATCC 49405 / DSM 1227 / KCTC 32145 / OM5) (Oligotropha carboxidovorans): aroQ, 3-dehydroquinate dehydratase (B6JHG1; by sequence model)
- Agrobacterium fabrum (strain C58 / ATCC 33970) (Agrobacterium tumefaciens (strain C58)): aroQ2, 3-dehydroquinate dehydratase 2 (Q8U7B8); aroQ1, 3-dehydroquinate dehydratase 1 (Q8UFR5)
- Ajellomyces capsulatus (strain G186AR / H82 / ATCC MYA-2454 / RMSCC 2432) (Darling's disease fungus) (Histoplasma capsulatum): HCBG_03893, Pentafunctional AROM polypeptide (C0NL63; by sequence model)
- Ajellomyces capsulatus (strain H143) (Darling's disease fungus) (Histoplasma capsulatum): HCDG_03716, Pentafunctional AROM polypeptide (C6HCG7; by sequence model)
- Ajellomyces dermatitidis (strain ER-3 / ATCC MYA-2586) (Blastomyces dermatitidis): BDCG_01028, Pentafunctional AROM polypeptide (C5G8R4; by sequence model)
- Albidiferax ferrireducens (strain ATCC BAA-621 / DSM 15236 / T118) (Rhodoferax ferrireducens): aroD, 3-dehydroquinate dehydratase (Q21VV5; by sequence model)
- Aliarcobacter butzleri (strain RM4018) (Arcobacter butzleri): aroQ, 3-dehydroquinate dehydratase (A8ES39; by sequence model)
- Aliivibrio fischeri (strain MJ11) (Vibrio fischeri): aroQ, 3-dehydroquinate dehydratase (B5FC62; by sequence model)
- Aliivibrio salmonicida (strain LFI1238) (Vibrio salmonicida (strain LFI1238)): aroQ, 3-dehydroquinate dehydratase (B6ENA0; by sequence model)
- Alkalilimnicola ehrlichii (strain ATCC BAA-1101 / DSM 17681 / MLHE-1): aroQ, 3-dehydroquinate dehydratase (Q0ACQ4; by sequence model)
- Alkaliphilus oremlandii (strain OhILAs) (Clostridium oremlandii (strain OhILAs)): aroD, 3-dehydroquinate dehydratase (A8MJ87; by sequence model)
- Amycolatopsis methanolica: aroQ, 3-dehydroquinate dehydratase (P46380)
- Anoxybacillus flavithermus (strain DSM 21510 / WK1): aroQ, 3-dehydroquinate dehydratase (B7GHE3; by sequence model)
- Aquifex aeolicus (strain VF5): aroD, 3-dehydroquinate dehydratase (O66440; by sequence model)
- Archaeoglobus fulgidus (strain ATCC 49558 / DSM 4304 / JCM 9628 / NBRC 100126 / VC-16): aroD, 3-dehydroquinate dehydratase (O30011; by sequence model)
- Aromatoleum aromaticum (strain DSM 19018 / LMG 30748 / EbN1) (Azoarcus sp. (strain EbN1)): aroD, 3-dehydroquinate dehydratase (Q5P8W0; by sequence model)
- Arthroderma otae (strain ATCC MYA-4605 / CBS 113480) (Microsporum canis): MCYG_04845, Pentafunctional AROM polypeptide (C5FQ73; by sequence model)
- Aspergillus clavatus (strain ATCC 1007 / CBS 513.65 / DSM 816 / NCTC 3887 / NRRL 1 / QM 1276 / 107): aroM, Pentafunctional AROM polypeptide (A1CP85; by sequence model); qutE, Catabolic 3-dehydroquinase (A1CPW7; by sequence model)
- Aspergillus fischeri (strain ATCC 1020 / DSM 3700 / CBS 544.65 / FGSC A1164 / JCM 1740 / NRRL 181 / WB 181) (Neosartorya fischeri): aroM, Pentafunctional AROM polypeptide (A1D244; by sequence model); qutE1, Catabolic 3-dehydroquinase 1 (A1D2R0; by sequence model); qutE2, Catabolic 3-dehydroquinase 2 (A1D5T7; by sequence model)
- Aspergillus flavus (strain ATCC 200026 / FGSC A1120 / IAM 13836 / NRRL 3357 / JCM 12722 / SRRC 167): aroM, Pentafunctional AROM polypeptide (B8N4Q9; by sequence model); qutE1, Catabolic 3-dehydroquinase 1 (B8NIM4; by sequence model); qutE2, Catabolic 3-dehydroquinase 2 (B8NXI4; by sequence model)
- Aspergillus fumigatus (strain ATCC MYA-4609 / CBS 101355 / FGSC A1100 / Af293) (Neosartorya fumigata): aroM, Pentafunctional AROM polypeptide (Q4WS76; by sequence model); qutE2, Catabolic 3-dehydroquinase 2 (Q4WZ01; by sequence model); qutE1, Catabolic 3-dehydroquinase 1 (Q6MYX3; by sequence model)
- Aspergillus fumigatus (strain CBS 144.89 / FGSC A1163 / CEA10) (Neosartorya fumigata): qutE1, Catabolic 3-dehydroquinase 1 (B0XQT1; by sequence model); aroM, Pentafunctional AROM polypeptide (B0XRM8; by sequence model); qutE2, Catabolic 3-dehydroquinase 2 (B0XZU3; by sequence model)
- Aspergillus nidulans (strain FGSC A4 / ATCC 38163 / CBS 112.46 / NRRL 194 / M139) (Emericella nidulans): qutE, Catabolic 3-dehydroquinase (P05147; by sequence model); aromA, Pentafunctional AROM polypeptide (P07547; by sequence model)
- Aspergillus oryzae (strain ATCC 42149 / RIB 40) (Yellow koji mold): qutE, Catabolic 3-dehydroquinase (Q2U2Z2; by sequence model); aroM, Pentafunctional AROM polypeptide (Q2UCP6; by sequence model)
- Aspergillus terreus (strain NIH 2624 / FGSC A1156): qutE2, Catabolic 3-dehydroquinase 2 (P0CI63; by sequence model); aroM, Pentafunctional AROM polypeptide (Q0D0F3; by sequence model); qutE1, Catabolic 3-dehydroquinase 1 (Q0D131; by sequence model)
- Azorhizobium caulinodans (strain ATCC 43989 / DSM 5975 / JCM 20966 / LMG 6465 / NBRC 14845 / NCIMB 13405 / ORS 571): aroQ, 3-dehydroquinate dehydratase (A8IBI0; by sequence model)
- Bacillus anthracis: aroQ, 3-dehydroquinate dehydratase (Q81M32; by sequence model)
- Bacillus anthracis (strain A0248): aroQ, 3-dehydroquinate dehydratase (C3P7X7; by sequence model)
- Bacillus anthracis (strain CDC 684 / NRRL 3495): aroQ, 3-dehydroquinate dehydratase (C3LKM7; by sequence model)
- Bacillus cereus (strain 03BB102): aroQ, 3-dehydroquinate dehydratase (C1ERS1; by sequence model)
- Bacillus cereus (strain AH187): aroQ, 3-dehydroquinate dehydratase (B7HNW2; by sequence model)
- Bacillus cereus (strain AH820): aroQ, 3-dehydroquinate dehydratase (B7JM50; by sequence model)
- Bacillus cereus (strain ATCC 10987 / NRS 248): aroQ, 3-dehydroquinate dehydratase (Q730Z4; by sequence model)
- Bacillus cereus (strain ATCC 14579 / DSM 31 / CCUG 7414 / JCM 2152 / NBRC 15305 / NCIMB 9373 / NCTC 2599 / NRRL B-3711): aroQ, 3-dehydroquinate dehydratase (Q818P8; by sequence model)
- Bacillus cereus (strain B4264): aroQ, 3-dehydroquinate dehydratase (B7HB70; by sequence model)
- Bacillus cereus (strain G9842): aroQ, 3-dehydroquinate dehydratase (B7IXJ0; by sequence model)
- Bacillus cereus (strain Q1): aroQ, 3-dehydroquinate dehydratase (B9IXJ3; by sequence model)
- Bacillus cereus (strain ZK / E33L): aroQ, 3-dehydroquinate dehydratase (Q634Y5; by sequence model)
- Bacillus cytotoxicus (strain DSM 22905 / CIP 110041 / 391-98 / NVH 391-98): aroQ, 3-dehydroquinate dehydratase (A7GSL7; by sequence model)
- Bacillus licheniformis (strain ATCC 14580 / DSM 13 / JCM 2505 / CCUG 7422 / NBRC 12200 / NCIMB 9375 / NCTC 10341 / NRRL NRS-1264 / Gibson 46): aroQ, 3-dehydroquinate dehydratase (Q65HH2; by sequence model); aroD, 3-dehydroquinate dehydratase (Q65M66; by sequence model)
- Bacillus mycoides (strain KBAB4) (Bacillus weihenstephanensis): aroQ, 3-dehydroquinate dehydratase (A9VGY2; by sequence model)
- Bacillus pumilus (strain SAFR-032): aroQ, 3-dehydroquinate dehydratase (A8FF31; by sequence model)
- Bacillus subtilis (strain 168): aroD, 3-dehydroquinate dehydratase (P35146; by sequence model); yqhS, 3-dehydroquinate dehydratase (P54517)
- Bacillus thuringiensis subsp. konkukian (strain 97-27): aroQ, 3-dehydroquinate dehydratase (Q6HDW6; by sequence model)
- Bacillus velezensis (strain DSM 23117 / BGSC 10A6 / LMG 26770 / FZB42) (Bacillus amyloliquefaciens subsp. plantarum): aroD, 3-dehydroquinate dehydratase (A7Z2G6; by sequence model)
- Bartonella bacilliformis (strain ATCC 35685 / KC583 / Herrer 020/F12,63): aroQ, 3-dehydroquinate dehydratase (A1UU72; by sequence model)
- Bartonella henselae (strain ATCC 49882 / DSM 28221 / CCUG 30454 / Houston 1) (Rochalimaea henselae): aroQ, 3-dehydroquinate dehydratase (Q6G523; by sequence model)
- Bartonella tribocorum (strain DSM 28219 / CCUG 45778 / CIP 105476 / IBS 506): aroQ, 3-dehydroquinate dehydratase (A9IM00; by sequence model)
- Blastomyces gilchristii (strain SLH14081) (Blastomyces dermatitidis): BDBG_02999, Pentafunctional AROM polypeptide (C5JKE6; by sequence model)
- Blochmanniella floridana: aroQ, 3-dehydroquinate dehydratase (Q7VRC5; by sequence model)
- Blochmanniella pennsylvanica (strain BPEN): aroQ, 3-dehydroquinate dehydratase (Q493B0; by sequence model)
- Bordetella avium (strain 197N): aroQ, 3-dehydroquinate dehydratase (Q2KUV4; by sequence model)
- Bordetella bronchiseptica (strain ATCC BAA-588 / NCTC 13252 / RB50) (Alcaligenes bronchisepticus): aroQ, 3-dehydroquinate dehydratase (Q7WF89; by sequence model)
- Bordetella parapertussis (strain 12822 / ATCC BAA-587 / NCTC 13253): aroQ, 3-dehydroquinate dehydratase (Q7W3V9; by sequence model)
- Bordetella pertussis (strain Tohama I / ATCC BAA-589 / NCTC 13251): aroQ, 3-dehydroquinate dehydratase (Q7VUS7; by sequence model)
- Bordetella petrii (strain ATCC BAA-461 / DSM 12804 / CCUG 43448 / CIP 107267 / Se-1111R): aroQ, 3-dehydroquinate dehydratase (A9I1W8; by sequence model)
- Botrytis cinerea (strain B05.10) (Noble rot fungus) (Botryotinia fuckeliana): qutE, Catabolic 3-dehydroquinase (A6S694; by sequence model)
- Bradyrhizobium diazoefficiens (strain JCM 10833 / BCRC 13528 / IAM 13628 / NBRC 14792 / USDA 110): aroQ2, 3-dehydroquinate dehydratase 2 (Q89GF9); aroQ1, 3-dehydroquinate dehydratase 1 (Q89MA1)
- Bradyrhizobium sp. (strain BTAi1 / ATCC BAA-1182): aroQ, 3-dehydroquinate dehydratase (A5EJC6; by sequence model)
- Brucella abortus (strain 2308): aroQ, 3-dehydroquinate dehydratase (Q2YNP1; by sequence model)
- Brucella abortus (strain S19): aroQ, 3-dehydroquinate dehydratase (B2S5E0; by sequence model)
- Brucella abortus biovar 1 (strain 9-941): aroQ, 3-dehydroquinate dehydratase (P0C101; by sequence model)
- Brucella canis (strain ATCC 23365 / NCTC 10854 / RM-666): aroQ, 3-dehydroquinate dehydratase (A9MAS9; by sequence model)
- Brucella melitensis biotype 1 (strain ATCC 23456 / CCUG 17765 / NCTC 10094 / 16M): aroQ, 3-dehydroquinate dehydratase (Q8YGU6; by sequence model)
- Brucella melitensis biotype 2 (strain ATCC 23457): aroQ, 3-dehydroquinate dehydratase (C0RIP1; by sequence model)
- Brucella suis (strain ATCC 23445 / NCTC 10510): aroQ, 3-dehydroquinate dehydratase (B0CLN2; by sequence model)
- Brucella suis biovar 1 (strain 1330): aroQ, 3-dehydroquinate dehydratase (Q8G120; by sequence model)
- Buchnera aphidicola subsp. Acyrthosiphon pisum (strain 5A): aroQ, 3-dehydroquinate dehydratase (B8D9I2; by sequence model)
- Buchnera aphidicola subsp. Acyrthosiphon pisum (strain APS) (Acyrthosiphon pisum symbiotic bacterium): aroQ, 3-dehydroquinate dehydratase (P57479)
- Buchnera aphidicola subsp. Acyrthosiphon pisum (strain Tuc7): aroQ, 3-dehydroquinate dehydratase (B8D7T4; by sequence model)
- Buchnera aphidicola subsp. Baizongia pistaciae (strain Bp): aroQ, 3-dehydroquinate dehydratase (Q89AE0; by sequence model)
- Buchnera aphidicola subsp. Cinara cedri (strain Cc): aroQ, 3-dehydroquinate dehydratase (Q057I1; by sequence model)
- Buchnera aphidicola subsp. Schizaphis graminum (strain Sg): aroQ, 3-dehydroquinate dehydratase (Q8K9F1)
- Caldanaerobacter subterraneus subsp. tengcongensis (strain DSM 15242 / JCM 11007 / NBRC 100824 / MB4) (Thermoanaerobacter tengcongensis): aroQ, 3-dehydroquinate dehydratase (Q8RAE4; by sequence model)
- Caldicellulosiruptor bescii (strain ATCC BAA-1888 / DSM 6725 / KCTC 15123 / Z-1320) (Anaerocellum thermophilum): aroQ, 3-dehydroquinate dehydratase (B9MKD4; by sequence model)
- Caldicellulosiruptor saccharolyticus (strain ATCC 43494 / DSM 8903 / Tp8T 6331): aroQ, 3-dehydroquinate dehydratase (A4XLN1; by sequence model)
- Campylobacter hominis (strain ATCC BAA-381 / DSM 21671 / CCUG 45161 / LMG 19568 / NCTC 13146 / CH001A): aroQ, 3-dehydroquinate dehydratase (A7I2M4; by sequence model)
- Campylobacter jejuni (strain RM1221): aroQ, 3-dehydroquinate dehydratase (Q5HX97; by sequence model)
- Campylobacter jejuni subsp. doylei (strain ATCC BAA-1458 / RM4099 / 269.97): aroQ, 3-dehydroquinate dehydratase (A7H1F1; by sequence model)
- Campylobacter jejuni subsp. jejuni serotype O:2 (strain ATCC 700819 / NCTC 11168): aroQ, 3-dehydroquinate dehydratase (Q9PJ53; by sequence model)
- Campylobacter jejuni subsp. jejuni serotype O:23/36 (strain 81-176): aroQ, 3-dehydroquinate dehydratase (A1VXF1; by sequence model)
- Campylobacter jejuni subsp. jejuni serotype O:6 (strain 81116 / NCTC 11828): aroQ, 3-dehydroquinate dehydratase (A8FJM2; by sequence model)
- Campylobacter lari (strain RM2100 / D67 / ATCC BAA-1060): aroQ, 3-dehydroquinate dehydratase (B9KEV8; by sequence model)
- Candida albicans (strain SC5314 / ATCC MYA-2876) (Yeast): DQD1, Catabolic 3-dehydroquinase (Q59Z17; by sequence model); ARO1, Pentafunctional AROM polypeptide (Q5AME2; by sequence model)
- Candida dubliniensis (strain CD36 / ATCC MYA-646 / CBS 7987 / NCPF 3949 / NRRL Y-17841) (Yeast): DQD1, Catabolic 3-dehydroquinase (B9WC12; by sequence model); ARO1, Pentafunctional AROM polypeptide (B9WFG1; by sequence model)
- Candida glabrata (strain ATCC 2001 / BCRC 20586 / JCM 3761 / NBRC 0622 / NRRL Y-65 / CBS 138) (Yeast) (Nakaseomyces glabratus): ARO1, Pentafunctional AROM polypeptide (Q6FIV4; by sequence model)
- Candida tropicalis (strain ATCC MYA-3404 / T1) (Yeast): ARO1, Pentafunctional AROM polypeptide (C5M1X2; by sequence model); DQD1, Catabolic 3-dehydroquinase (C5M799; by sequence model)
- Carboxydothermus hydrogenoformans (strain ATCC BAA-161 / DSM 6008 / Z-2901): aroQ, 3-dehydroquinate dehydratase (Q3AAZ0; by sequence model)
- Caulobacter sp. (strain K31): aroQ, 3-dehydroquinate dehydratase (B0SXA8; by sequence model)
- Caulobacter vibrioides (strain ATCC 19089 / CIP 103742 / CB 15) (Caulobacter crescentus): aroQ, 3-dehydroquinate dehydratase (Q9A744; by sequence model)
- Caulobacter vibrioides (strain NA1000 / CB15N) (Caulobacter crescentus): aroQ, 3-dehydroquinate dehydratase (B8GWN2; by sequence model)
- Cellvibrio japonicus (strain Ueda107) (Pseudomonas fluorescens subsp. cellulosa): aroQ, 3-dehydroquinate dehydratase (B3PBH2; by sequence model)
- Cereibacter sphaeroides (strain ATCC 17023 / DSM 158 / JCM 6121 / CCUG 31486 / LMG 2827 / NBRC 12203 / NCIMB 8253 / ATH 2.4.1.) (Rhodobacter sphaeroides): aroQ, 3-dehydroquinate dehydratase (Q3IWV4; by sequence model)
- Cereibacter sphaeroides (strain ATCC 17029 / ATH 2.4.9) (Rhodobacter sphaeroides): aroQ, 3-dehydroquinate dehydratase (A3PP56; by sequence model)
- Cereibacter sphaeroides (strain KD131 / KCTC 12085) (Rhodobacter sphaeroides): aroQ, 3-dehydroquinate dehydratase (B9KTM3; by sequence model)
- Chelativorans sp. (strain BNC1): aroQ, 3-dehydroquinate dehydratase (Q11HL6; by sequence model)
- Chlamydia muridarum (strain MoPn / Nigg): aroE, Shikimate biosynthesis protein AroDE (P56961; by similarity)
- Chlamydia pneumoniae (Chlamydophila pneumoniae): aroE, Shikimate biosynthesis protein AroDE (Q9Z6M4; by similarity)
- Chlamydia trachomatis serovar D (strain ATCC VR-885 / DSM 19411 / UW-3/Cx): aroE, Shikimate biosynthesis protein AroDE (O84375; by similarity)
- Chlorobaculum tepidum (strain ATCC 49652 / DSM 12025 / NBRC 103806 / TLS) (Chlorobium tepidum): aroQ, 3-dehydroquinate dehydratase (Q8KD64; by sequence model)
- Chromobacterium violaceum (strain ATCC 12472 / DSM 30191 / JCM 1249 / CCUG 213 / NBRC 12614 / NCIMB 9131 / NCTC 9757 / MK): aroQ, 3-dehydroquinate dehydratase (Q7NZD5; by sequence model)
- Citrobacter koseri (strain ATCC BAA-895 / CDC 4225-83 / SGSC4696): aroQ, 3-dehydroquinate dehydratase (A8AQF2; by sequence model)
- Clavispora lusitaniae (strain ATCC 42720) (Yeast) (Candida lusitaniae): ARO1, Pentafunctional AROM polypeptide (C4Y9D5; by sequence model); DQD1, Catabolic 3-dehydroquinase (C4YCH0; by sequence model)
- Clostridium acetobutylicum (strain ATCC 824 / DSM 792 / JCM 1419 / IAM 19013 / LMG 5710 / NBRC 13948 / NRRL B-527 / VKM B-1787 / 2291 / W): aroQ, 3-dehydroquinate dehydratase (Q97KL8; by sequence model)
- Clostridium beijerinckii (strain ATCC 51743 / NCIMB 8052) (Clostridium acetobutylicum): aroQ, 3-dehydroquinate dehydratase (A6M249; by sequence model)
- Clostridium botulinum (strain 657 / Type Ba4): aroQ, 3-dehydroquinate dehydratase (C3KXD9; by sequence model)
- Clostridium botulinum (strain ATCC 19397 / Type A): aroQ, 3-dehydroquinate dehydratase (A7FUV3; by sequence model)
- Clostridium botulinum (strain Eklund 17B / Type B): aroD, 3-dehydroquinate dehydratase (B2TQ57; by sequence model)
- Clostridium botulinum (strain Hall / ATCC 3502 / NCTC 13319 / Type A): aroQ, 3-dehydroquinate dehydratase (A5I322; by sequence model)
- Clostridium botulinum (strain Kyoto / Type A2): aroQ, 3-dehydroquinate dehydratase (C1FPC5; by sequence model)
- Clostridium botulinum (strain Langeland / NCTC 10281 / Type F): aroQ, 3-dehydroquinate dehydratase (A7GEL0; by sequence model)
- Clostridium botulinum (strain Loch Maree / Type A3): aroQ, 3-dehydroquinate dehydratase (B1KT66; by sequence model)
- Clostridium botulinum (strain Okra / Type B1): aroQ, 3-dehydroquinate dehydratase (B1IMQ1; by sequence model)
- Clostridium kluyveri (strain ATCC 8527 / DSM 555 / NBRC 12016 / NCIMB 10680 / K1): aroD, 3-dehydroquinate dehydratase (A5N6W8; by sequence model)
- Clostridium kluyveri (strain NBRC 12016): aroD, 3-dehydroquinate dehydratase (B9E0D7; by sequence model)
- Clostridium novyi (strain NT): aroD, 3-dehydroquinate dehydratase (A0PYE7; by sequence model)
- Clostridium perfringens (strain 13 / Type A): aroQ, 3-dehydroquinate dehydratase (Q8XMI6; by sequence model)
- Clostridium perfringens (strain ATCC 13124 / DSM 756 / JCM 1290 / NCIMB 6125 / NCTC 8237 / Type A): aroQ, 3-dehydroquinate dehydratase (Q0TT93; by sequence model)
- Clostridium perfringens (strain SM101 / Type A): aroQ, 3-dehydroquinate dehydratase (Q0SV29; by sequence model)
- Coccidioides posadasii (strain C735) (Valley fever fungus): CPC735_008210, Pentafunctional AROM polypeptide (C5PA86; by sequence model)
- Colwellia psychrerythraea (strain 34H / ATCC BAA-681) (Vibrio psychroerythus): aroQ, 3-dehydroquinate dehydratase (Q487R8; by sequence model)
- Coprinopsis cinerea (strain Okayama-7 / 130 / ATCC MYA-4618 / FGSC 9003) (Inky cap fungus) (Hormographiella aspergillata): CC1G_09809, Pentafunctional AROM polypeptide (A8NMB4; by sequence model)
- Corynebacterium diphtheriae (strain ATCC 700971 / NCTC 13129 / Biotype gravis): aroQ, 3-dehydroquinate dehydratase (Q6NH05; by sequence model)
- Corynebacterium efficiens (strain DSM 44549 / YS-314 / AJ 12310 / JCM 11189 / NBRC 100395): aroQ1, 3-dehydroquinate dehydratase 1 (Q8FSF1); aroQ2, 3-dehydroquinate dehydratase 2 (Q8FT32)
- Corynebacterium glutamicum (strain ATCC 13032 / DSM 20300 / JCM 1318 / BCRC 11384 / CCUG 27702 / LMG 3730 / NBRC 12168 / NCIMB 10025 / NRRL B-2784 / 534): aroQ, 3-dehydroquinate dehydratase (O52377)
- Corynebacterium glutamicum (strain R): aroQ, 3-dehydroquinate dehydratase (A4QB64; by sequence model)
- Corynebacterium pseudotuberculosis (strain C231): aroQ, 3-dehydroquinate dehydratase (P96750)
- Coxiella burnetii (strain CbuG_Q212) (Coxiella burnetii (strain Q212)): aroD, 3-dehydroquinate dehydratase (B6J3T7; by sequence model)
- Coxiella burnetii (strain CbuK_Q154) (Coxiella burnetii (strain Q154)): aroD, 3-dehydroquinate dehydratase (B6J6K1; by sequence model)
- Coxiella burnetii (strain Dugway 5J108-111): aroD, 3-dehydroquinate dehydratase (A9KDC5; by sequence model)
- Coxiella burnetii (strain RSA 331 / Henzerling II): aroD, 3-dehydroquinate dehydratase (A9N909; by sequence model)
- Coxiella burnetii (strain RSA 493 / Nine Mile phase I): aroD, 3-dehydroquinate dehydratase (Q83A36; by sequence model)
- Cryptococcus deneoformans (strain B-3501A) (Cryptococcus neoformans var. neoformans serotype D): CNBB3730, Pentafunctional AROM polypeptide (P0CM23; by sequence model)
- Cryptococcus deneoformans (strain JEC21 / ATCC MYA-565) (Cryptococcus neoformans var. neoformans serotype D): CNB01990, Pentafunctional AROM polypeptide (P0CM22; by sequence model)
- Debaryomyces hansenii (strain ATCC 36239 / CBS 767 / BCRC 21394 / JCM 1990 / NBRC 0083 / IGC 2968) (Yeast) (Torulaspora hansenii): DQD1, Catabolic 3-dehydroquinase (Q6BKA3; by sequence model)
- Dehalococcoides mccartyi (strain ATCC BAA-2100 / JCM 16839 / KCTC 5957 / BAV1): aroD, 3-dehydroquinate dehydratase (A5FRZ6; by sequence model)
- Dehalococcoides mccartyi (strain ATCC BAA-2266 / KCTC 15142 / 195) (Dehalococcoides ethenogenes (strain 195)): aroD, 3-dehydroquinate dehydratase (Q3Z989; by sequence model)
- Dehalococcoides mccartyi (strain CBDB1): aroD, 3-dehydroquinate dehydratase (Q3ZZN2; by sequence model)
- Deinococcus radiodurans (strain ATCC 13939 / DSM 20539 / JCM 16871 / CCUG 27074 / LMG 4051 / NBRC 15346 / NCIMB 9279 / VKM B-1422 / R1): aroQ, 3-dehydroquinate dehydratase (Q9RW91; by sequence model)
- Desulfitobacterium hafniense (strain DSM 10664 / DCB-2): aroQ, 3-dehydroquinate dehydratase (B8FQ77; by sequence model)
- Desulfitobacterium hafniense (strain Y51): aroQ, 3-dehydroquinate dehydratase (Q24UX5; by sequence model)
- Desulforamulus reducens (strain ATCC BAA-1160 / DSM 100696 / MI-1) (Desulfotomaculum reducens): aroQ, 3-dehydroquinate dehydratase (A4J3D2; by sequence model)
- Desulforudis audaxviator (strain MP104C): aroQ, 3-dehydroquinate dehydratase (B1I3B8; by sequence model)
- Desulfotalea psychrophila (strain LSv54 / DSM 12343): aroD, 3-dehydroquinate dehydratase (Q6AIT8; by sequence model)
- Dictyoglomus turgidum (strain DSM 6724 / Z-1310): aroQ, 3-dehydroquinate dehydratase (B8E0Z3; by sequence model)
- Dinoroseobacter shibae (strain DSM 16493 / NCIMB 14021 / DFL 12): aroQ, 3-dehydroquinate dehydratase (A8LKS9; by sequence model)
- Ectopseudomonas mendocina (strain ymp) (Pseudomonas mendocina): aroQ, 3-dehydroquinate dehydratase (A4XQ67; by sequence model)
- Edwardsiella ictaluri (strain 93-146): aroQ, 3-dehydroquinate dehydratase (C5BEW3; by sequence model)
- Endomicrobium trichonymphae: aroQ, 3-dehydroquinate dehydratase (B1GZJ3; by sequence model)
- Enterobacter sp. (strain 638): aroQ, 3-dehydroquinate dehydratase (A4WF69; by sequence model)
- Eremothecium gossypii (strain ATCC 10895 / CBS 109.51 / FGSC 9923 / NRRL Y-1056) (Yeast) (Ashbya gossypii): ARO1, Pentafunctional AROM polypeptide (Q74ZZ1; by sequence model)
- Erwinia tasmaniensis (strain DSM 17950 / CFBP 7177 / CIP 109463 / NCPPB 4357 / Et1/99): aroQ, 3-dehydroquinate dehydratase (B2VGX5; by sequence model)
- Escherichia coli (strain 55989 / EAEC): aroD, 3-dehydroquinate dehydratase (B7L5P5; by sequence model)
- Escherichia coli (strain ATCC 8739 / DSM 1576 / NBRC 3972 / NCIMB 8545 / WDCM 00012 / Crooks): aroD, 3-dehydroquinate dehydratase (B1IQ63; by sequence model)
- Escherichia coli (strain K12 / DH10B): aroD, 3-dehydroquinate dehydratase (B1XG01; by sequence model)
